# EGLN3-PKM2 complex

Organism: Homo sapiens
Source: CORUM
Cell line: in vitro
Purification: affinity chromatography technology; x-ray crystallography
Reference: PMID 31760602

Isoform 2 of the pyruvate kinase (PKM2) alters glucose metabolism in cancer cells and contributes to tumorigenesis. Interaction of PHD3 (EGLN3) with PKM2 enhances PKM2 binding to HIF-1alpha and HIF-1alpha activity. (PMID: 21620138)

Subunits (2):
- EGLN3 (egl-9 family hypoxia inducible factor 3): Prolyl hydroxylase EGLN3
- PKM (pyruvate kinase M1/2): Pyruvate kinase PKM

Synonyms: PHD3-PKM2 complex
Functions: response to hypoxia; regulation of cellular response to hypoxia; regulation of hypoxia-inducible factor-1alpha signaling pathway
